Effect of Precursors and Their Regulators on the Biosynthesis of Antibiotics in Actinomycetes
Effect of Precursors and Their Regulators on the Biosynthesis of Antibiotics in Actinomycetes. Xu Yan, et al. Molecules. 2024 Mar;29(5). PMC10933834, F7

Synthesis of acyl-CoA precursors in the PKS pathway

Automatic matches of the figure's words to Homo sapiens gene names (unchecked): NOG
